Caption: (A) A schematic comparison of hydrogenotrophic and methanogenic metabolism with that of A. fulgidus. The Wolfe cycle of autotrophic hydrogenotrophic methanogens without cytochromes is shaded in red. The Mvh:Hdr is the only known ferredoxin-reducing complex present in A. fulgidus. A pathway analogs to the Wolfe cycle is indicated in orange—if Fdred is required for either APS or SO2−3 reduction, prior to the reduction of di-thiol (X-SH HS-X), an anaplerotic ferredoxin-reducing hydrogenase is required. (B) An overview of alternative complexes for Fd reduction (dotted borders), which are absent in A. fulgidus. Most methanogens and SRP maintain several of these complexes. The Wolfe cycle requires an anaplerotic ferredoxin (Fd)-reducing hydrogenase (Ech/Eha), in order to fixate carbon in anabolic processes. (C) Putative mechanisms for generation of F420H2. Complexes absent in A. fulgidus outlined in (B): the electron bifurcating [Fe-Fe] hydrogenase (Huang et al., ), the Rnf complex (Biegel et al., ; Tremblay et al., ), the energy converting hydrogenase (Ech), (C): the F420-reducing hydrogenase (Frh) (Thauer et al., ).
Paper: Identification of key components in the energy metabolism of the hyperthermophilic sulfate-reducing archaeon Archaeoglobus fulgidus by transcriptome analyses. William P. Hocking, et al. Front Microbiol. 2014;5:95. PMC3949148, F6
Pathway figure: A schematic comparison of hydrogenotrophic and methanogenic metabolism with that of A
